Tryptophan biosynthesis protein trpCF (trpC, b1262, UniProt P00909); also called Indole-3-glycerol phosphate synthase, IGPS, N-(5'-phospho-ribosyl)anthranilate isomerase, PRAI

Organism: Escherichia coli K-12 MG1655
EC: 4.1.1.48, 5.3.1.24
General function: Involved in catalytic activity
Specific function: Bifunctional enzyme that catalyzes two sequential steps of tryptophan biosynthetic pathway. The first reaction is catalyzed by the isomerase, coded by the trpF domain; the second reaction is catalyzed by the synthase, coded by the trpC domain

Reactions
N-(5-phosphoribosyl)-anthranilate => 1-(o-carboxyphenylamino)-1'-deoxyribulose 5'-phosphate
1-(o-carboxyphenylamino)-1'-deoxyribulose 5'-phosphate + Hydrogen ion => Water + Carbon dioxide
1-(o-carboxyphenylamino)-1'-deoxyribulose 5'-phosphate + Hydrogen ion => Water + Carbon dioxide + (1S,2R)-1-C-(indol-3-yl)glycerol 3-phosphate

Metabolites
N-(5-phosphoribosyl)-anthranilate; (1S,2R)-1-C-(indol-3-yl)glycerol 3-phosphate; 1-(2-Carboxyphenylamino)-1'-deoxy-D-ribulose 5'-phosphate; 1-(2-Carboxyphenylamino)-1'-deoxyribulose-5'-phosphate; 1-(o-carboxyphenylamino)-1'-deoxyribulose 5'-phosphate; Carbon dioxide; Hydrogen ion; Indoleglycerol phosphate; N-(5-Phospho-D-ribosyl)anthranilate; Water

Gene Ontology
Function: carbon-carbon lyase activity; carboxy-lyase activity; catalytic activity; indole-3-glycerol-phosphate synthase activity; intramolecular oxidoreductase activity; intramolecular oxidoreductase activity, interconverting aldoses and ketoses; isomerase activity; lyase activity; phosphoribosylanthranilate isomerase activity
Process: cellular amino acid and derivative metabolic process; cellular amino acid derivative metabolic process; cellular biogenic amine metabolic process; cellular metabolic process; indolalkylamine metabolic process; metabolic process; tryptophan metabolic process

References
PMID 9097039, PMID 9278503, PMID 7007653, PMID 16738553, PMID 6355484, PMID 8095913, PMID 1738159, PMID 2184433, PMID 7038627